Candidate Homo sapiens genes, from OCR of the figure and alias matching: NPY, AGRP, POMC, PRCP, MC4R

Caption: (A) The POMC pathway. Activation of neurons that make POMC inhibits feeding and stimulates metabolism. Under conditions of energy excess, POMC neurons are activated by circulating hormones and neurotransmitters. POMC neurons process the POMC precursor protein to α-MSH1–13 within the secretory pathway, as shown in Figure . When these neurons are activated, they release α-MSH1–13 into the synaptic cleft, where it can bind to melanocortin receptors (MC4R) on postsynaptic cells located in several brain regions. Mutations in genes responsible for making α-MSH or receiving the α-MSH signal result in obesity. The action of α-MSH1–13 is terminated by the action of PRCP (the present study, ref. ), which is presumably released from cells in the postsynaptic region; however, the identity of the cells that make PRCP and its cellular/extracellular localization are not currently known. The activity of PRCP thus puts a brake on α-MSH signaling; mice that lack PRCP are lean because they have excessive α-MSH signaling. (B) Activation of neuropeptide Y/agouti-related protein (NPY/AgRP) neurons counteracts the activity of POMC neurons. When energy balance is low, e.g., during starvation, signaling by the expression of POMC is reduced and the activity of POMC neurons is inhibited by the neighboring NPY/AgRP neurons that become activated and release NPY, AgRP, and GABA. NPY and AgRP are also neuropeptides that are processed from larger precursor proteins. NPY acts on G protein–coupled receptors that couple to Gαi and hence counter the action of α-MSH1–13, which acts on Gαs-linked receptors; AgRP binds to the MC4R and prevents α-MSH signaling; and GABA, acting on ionotrophic GABAA receptors, hyperpolarizes the POMC and postsynaptic neurons, thereby reducing their activity.
Paper: Reduced levels of neurotransmitter-degrading enzyme PRCP promote obesity. Richard D. Palmiter. J Clin Invest. 2009 Aug 3;119(8):2130-2133. PMC2719943, F1
Pathway figure: Reduced levels of neurotransmitter-degrading enzyme PRCP promote obesity
